kelch like family member 12
Class: enzyme
Family: E3 ubiquitin ligase components
Genes: human KLHL12; mouse Klhl12; rat Klhl12

Ligands:
compound 7k [PMID: 41906311] (binding; pKd 6.3; human; PMID 41906311)